# CAST
Type: protein
Organism: Homo sapiens
Identifier: P20810
Protein name: Calpastatin

Curated causal relations that act on it:
- BRSK1 (Serine/threonine-protein kinase BRSK1) up-regulates the activity of CAST by phosphorylation at Ser45 (KSQSTKLsVVHEKKS).
  Evidence (PMID 27626661; Mus musculus, brain): Here, we show that an AZ cytomatrix protein CAST and an AZ-associated protein kinase SAD-B coordinately regulate STD by controlling reloading of the AZ with release-ready synaptic vesicles. SAD-B phosphorylates the N-terminal serine (S45) of CAST, and S45 phosphorylation increases with higher firing rate.
- CSNK2A1 (Casein kinase II subunit alpha) up-regulates the activity of CAST by phosphorylation at Ser655 (QDPIDALsGDLDSCP).
  Evidence (PMID 29581866; Homo sapiens, U-87MG cell): We also showed that casein kinase 2, a pro-survival kinase overexpressed in many cancer types, phosphorylated calpastatin at Ser-633. Our results indicate that calpastatin phosphorylation promotes radiation resistance in GBM cells by increasing the activity of calpain proteases, which are known to promote survival and invasion in cancer.
- PRKACA (cAMP-dependent protein kinase catalytic subunit alpha) up-regulates the activity of CAST by phosphorylation at Ser133 (DKKKEKKsLTPAVPV).
  Evidence (PMID 36984009; in vitro): The results showed that PKA promoted the phosphorylation of calpastatin, and a high phosphorylation level was maintained during incubation. Phosphorylation at serine 133 of calpastatin enhanced its inhibition on calpain activity by maintaining its structural stability, thus inhibiting the tenderization of meat.